Organism: Mus musculus
Source: CORUM
Purification: affinity chromatography technologies;  mass spectrometry studies of complexes
Reference: PMID 17114178

Subunits (4):
- Dnmt1 (DNA methyltransferase 1): DNA
- Gtf2f1 (general transcription factor IIF, polypeptide 1): General transcription factor IIF subunit 1
- Gtf2h4 (general transcription factor II H, polypeptide 4): General transcription factor IIH subunit 4 
- HBG2: Hemoglobin subunit gamma-2 

Complex: HPFH(-198) complex
Described complex contains Britisch HPFH mutant carrying a T->C point mutation. Since Hbg1 from mouse was not available in the UniProt database at the time of annotation, the orthologous protein from human was used.
Functions: regulation of RNA biosynthetic process; regulation of transcription, DNA-templated; nucleus
